PHB byosynthesis in Plasmodium berghei
Subsystem of iAM_Pb448, a genome-scale metabolic model of Plasmodium berghei. It holds 1 reaction and 1 gene.
The model file names no subsystems; reactions are grouped by the subsystem or pathway that their identifiers have in BiGG, VMH, KEGG or MetaCyc, so a group may be only a fragment of its pathway.

1. Acetoacetyl CoA reductase (AACOAR_syn), EC 1.1.1.36
   Acetoacetyl-CoA + H+ + NADPH <-> (R)-3-Hydroxybutyryl-CoA + NADP+  (cytosol)
   Genes: PBANKA_112490